# 48S_initiation_complex
Type: complex
Organism: Homo sapiens
Identifier: SIGNOR-C454
Members: messenger RNA, EIF4B, eIF4F_complex, 43S_pre_initiation_complex

Curated causal relations that act on it:
1. 43S_pre_initiation_complex (complex: EIF1, EIF5, 40S cytosolic small ribosomal subunit, EIF3_complex, Ternary_GTP_eIF2_tRNA_complex) is a component of 48S_initiation_complex (complex).
  Evidence (PMID 35489072; Homo sapiens): In eukaryotes, mRNA is recruited to the 43S pre-initiation complex (43S PIC), which consists of the 40S ribosomal subunit, translation initiation factors eIF1, eIF1A, eIF3, eIF5, and a ternary complex (TC) composed of eIF2, GTP and Met-tRNAiMet. 43S PIC binds to the 5′ end of the mRNA and scans along the 5′ untranslated region (5′UTR) in the 3′ direction to find the start codon (AUG) within the context of an optimal Kozak sequence. Start codon recognition stabilizes the 48S initiation complex (48S IC), initiates dissociation of eIF1, eIF1A, eIF2 and eIF5, and promotes recruitment of the 60S ribosomal subunit to form 80S IC ready to enter the elongation cycle of protein synthesis.
2. EIF4B (Eukaryotic translation initiation factor 4B) is a component of 48S_initiation_complex (complex).
  Evidence (PMID 35489072; Homo sapiens): In eukaryotes, mRNA is recruited to the 43S pre-initiation complex (43S PIC), which consists of the 40S ribosomal subunit, translation initiation factors eIF1, eIF1A, eIF3, eIF5, and a ternary complex (TC) composed of eIF2, GTP and Met-tRNAiMet. 43S PIC binds to the 5′ end of the mRNA and scans along the 5′ untranslated region (5′UTR) in the 3′ direction to find the start codon (AUG) within the context of an optimal Kozak sequence. Start codon recognition stabilizes the 48S initiation complex (48S IC), initiates dissociation of eIF1, eIF1A, eIF2 and eIF5, and promotes recruitment of the 60S ribosomal subunit to form 80S IC ready to enter the elongation cycle of protein synthesis.
3. eIF4F_complex (complex: EIF4E, EIF4G1, EIF4A2) is a component of 48S_initiation_complex (complex).
  Evidence (PMID 35489072; Homo sapiens): In eukaryotes, mRNA is recruited to the 43S pre-initiation complex (43S PIC), which consists of the 40S ribosomal subunit, translation initiation factors eIF1, eIF1A, eIF3, eIF5, and a ternary complex (TC) composed of eIF2, GTP and Met-tRNAiMet. 43S PIC binds to the 5′ end of the mRNA and scans along the 5′ untranslated region (5′UTR) in the 3′ direction to find the start codon (AUG) within the context of an optimal Kozak sequence. Start codon recognition stabilizes the 48S initiation complex (48S IC), initiates dissociation of eIF1, eIF1A, eIF2 and eIF5, and promotes recruitment of the 60S ribosomal subunit to form 80S IC ready to enter the elongation cycle of protein synthesis.
4. messenger RNA (small molecule) is a component of 48S_initiation_complex (complex).
  Evidence (PMID 35489072; Homo sapiens): In eukaryotes, mRNA is recruited to the 43S pre-initiation complex (43S PIC), which consists of the 40S ribosomal subunit, translation initiation factors eIF1, eIF1A, eIF3, eIF5, and a ternary complex (TC) composed of eIF2, GTP and Met-tRNAiMet. 43S PIC binds to the 5′ end of the mRNA and scans along the 5′ untranslated region (5′UTR) in the 3′ direction to find the start codon (AUG) within the context of an optimal Kozak sequence. Start codon recognition stabilizes the 48S initiation complex (48S IC), initiates dissociation of eIF1, eIF1A, eIF2 and eIF5, and promotes recruitment of the 60S ribosomal subunit to form 80S IC ready to enter the elongation cycle of protein synthesis.